Relations of Homo sapiens MOXD1 in Comparative Toxicogenomics Database, through Pathway Commons
Gene-to-gene relations here were derived automatically, often by joining two papers through a shared chemical. They need not mean that one gene acts on the other.

MOXD1 has its expression controlled by NOG [PMID 27188386]; PPARA [PMID 19710929].
MOXD1 is affected by 8-Br-cAMP [PMID 22079614]; Arsenic [PMID 32525701]; CGP 52608 [PMID 28238834]; Vitamin E [PMID 19244175]; aflatoxin B1 [PMID 27153756]; aldehyde [PMID 25014914]; all-trans-retinoic acid [PMID 21934132]; aristolochic acid A [PMID 33212167]; arsenite(3-) [PMID 23974009]; benzo[a]pyrene [PMID 22300585, 27901495, 32234424]; butanal [PMID 26079696]; cadmium atom [PMID 35301059]; carbamazepine [PMID 25979313]; cisplatin [PMID 27392435]; diazinon [PMID 22964155]; dorsomorphin [PMID 27188386]; doxorubicin [PMID 29803840]; fonofos [PMID 22847954]; ivermectin [PMID 32959892]; nickel atom [PMID 25583101]; nickel sulfate [PMID 22714537]; paracetamol [PMID 29067470, 33387578]; parathion [PMID 22847954]; pentanal [PMID 26079696]; pirinixic acid [PMID 19710929].
MOXD1 is affected by propanal [PMID 26079696]; sulforaphane [PMID 31838189]; terbufos [PMID 22847954]; tert-butyl hydroperoxide [PMID 15336504]; trichostatin A [PMID 27188386]; triclosan [PMID 30510588]; valproic acid [PMID 23179753, 24383497, 24896083, 25979313, 26272509, 27188386 and 2 more]; vorinostat [PMID 27188386]; zoledronic acid [PMID 24714768].
MOXD1 is in a complex with RORA.